Design of RGD-functionalized GSH-responsive pegylated polymeric protacs for selective BRD4 degradation and EndMT-driven cardiac fibrosis inhibition
PMC12933928
